Sgo2a (MGI:MGI:1098767)
GO-CAM causal activity model. Organism: Mus musculus.

Annotated activities:
- Sgo2a acts causally upstream of or within intracellular protein localization (occurs in oocyte; primary input Ppp2cb) [PMID 18084284]
- Sgo2a acts causally upstream of or within meiotic sister chromatid cohesion, centromeric (occurs in oocyte) [PMID 18084284]
- Sgo2a acts causally upstream of or within male meiotic nuclear division [PMID 18765791]
- Sgo2a acts causally upstream of or within positive regulation of maintenance of meiotic sister chromatid cohesion, centromeric [PMID 18765791]
- Sgo2a acts causally upstream of or within meiotic sister chromatid cohesion, centromeric (occurs in spermatocyte) [PMID 25533956]
- Sgo2a acts causally upstream of or within meiosis I sister chromatid cohesion (occurs in spermatocyte) [PMID 25533956]
- Sgo2a acts causally upstream of or within female meiotic nuclear division [PMID 18765791]
- Sgo2a acts causally upstream of or within intracellular protein localization (occurs in oocyte; primary input Ppp2ca) [PMID 18084284]
Other statements:
- Sgo2a (located in condensed chromosome, centromeric region (part of fibroblast)) [PMID 18765791]
- Sgo2a (located in condensed chromosome, centromeric region (part of oocyte)) [PMID 18084284]
- Sgo2a (located in condensed chromosome, centromeric region (part of spermatocyte)) [PMID 18765791]
- Sgo2a (located in condensed chromosome, centromeric region (part of spermatocyte)) [PMID 19283064]
- Sgo2a (part of mitotic cohesin complex) [GO_REF:0000008]